Cd209b: innate immunity interactions
Curated in InnateDB. Organism: Mus musculus.

Complex of 3 interactors (physical association). anti tag coimmunoprecipitation, kidney cell line, PMID 15908446